Candidate Homo sapiens genes, from OCR of the figure and alias matching: NACA, TRPM5, TRPM4, TRPM2, GIPR, GIP, VIP, SSTR2, GHSR, CCK, NALCN, OXR1
Candidate Mus musculus genes, from OCR of the figure and alias matching: Mv, Naca, Trpm5, Trpm4, Trpm2, soc, Gipr, Gip, Glp1r, Vip, ac, Sstr2, Ghsr, Cck, Nalcn, Oxr1

Caption: Stimulus–secretion coupling in beta cells. The three interconnected intracellular signaling pathways in pancreatic beta cells are shown; the KATP dependent triggering pathways is indicated in dark yellow, the metabolic amplifying pathway in orange, and the neurohormonal amplifying pathway in red. Parts of a non-beta cell and a neighboring Cx36-connected beta cell are shown on the bottom, blood capillary and autonomic innervation are shown on top. GLP-1—glucagon-like peptide 1; GIP—glucose-dependent insulinotropic peptide; GIPR—glucose-dependent insulinotropic peptide receptor; GLP-1R—glucagon-like peptide 1 receptor; b2—beta-2 adrenergic receptor; a2—alpha-2 adrenergic receptor, VPAC2—vasoactive intestinal peptide receptor 2; GALR1-3—galanin receptor 1-3; SSTR2—somatostatin receptor 2; GHSR—growth hormone secretagogue receptor; OCRb—long form of the leptin receptor; M3-5—muscarinic acetylcholine receptor 3-5; OXA—orexin A; OXR1—Orexin-1 receptor; GPCR—G-protein-coupled receptor; cAMP—cyclic adenosine monophosphate; AMP—adenosine monophosphate, PDE—phosphodiesterase; PKA—protein kinase A; Epac2A—exchange protein directly activated by cAMP; TRPM—transient receptor potential melastatin; KATP—ATP dependent potassium channel; Kir6.2—major subunit of the ATP-depedent K+ channel; SUR—sulfonylurea receptor; VDCC—voltage-dependent calcium channel; Kv—voltage-dependent potassium channels; SOC—Store-operated channel; MH—mitochindrion; AC—adenylyl cyclase, ER—endoplasmic reticulum; VIP—vasoactive intestinal polypeptide; ACh—acetylcholine, PLC—phospholipase C; PIP2—phosphatidylinositol 4,5-bisphosphate; IP3—inositol trisphosphate; IP3R—inositol trisphosphate receptor, DAG—diacylglycerol; PKC—protein kinase C; GA—Golgi apparatus; K+—potassium ions; Na+—sodium ions; Ca2+—calcium ions; RyR—ryanodine receptors; Cx36—connexin-36; CAMK—Ca2+/calmodulin-dependent protein kinase, glucose-6P—glucose-6 phosphate; [Ca2+]IC—intracellular calcium concentration; Gq—Gq protein alpha subunit; Gas—Gs alpha subunit; Gai—Gi protein alpha subunit; NALCN—sodium leak channel; CCK—cholecystokinin; CCKR—cholecystokinin receptor.
Paper: The Role of cAMP in Beta Cell Stimulus–Secretion and Intercellular Coupling. Andraž Stožer, et al. Cells. 2021 Jul;10(7):1658. PMC8304079, F1
Pathway figure: CAMP in Beta Cell Stimulus–Secretion and Intercellular Coupling
